MIR196A1 (microRNA 196a-1)
Signalling relations curated in SPIKE. Organism: Homo sapiens.

- Member of: MIR196/F (family)